New Biology of Estrogen-induced Apoptosis Applied to Treat and Prevent Breast Cancer
The New Biology of Estrogen-induced Apoptosis Applied to Treat and Prevent Breast Cancer. V Craig Jordan. Endocr Relat Cancer. ;22(1):R1-31. PMC4494663, Figure 14

1. Activation of ER by E2 induces activation AP-1 complex. 2. Endoplasmic reticulum stress caused accumulation of unfolded proteins that stimulates a UPR signal. 3. Failure to combat ERS induces apoptosis via induction of the mitochondrial pathway. 4. Subsequent activation of the extrinsic pathway of apoptosis occurs through the TNF family of proapoptotic genes. 5. Apoptosis can occur independent of the intrinsic and extrinsic pathway through activation of caspase 4.

Text mining of the figure suggests these Homo sapiens genes: TNF, BCL2, FADD
